Category: Lysozymes, c-type
Organism: Homo sapiens
Source: HGNC, mainclass

Members (8):
1. LALBA, LYZ, LYZL1, LYZL2, LYZL4, LYZL6, SPACA3, SPACA5B